MNXR194042: reaction in the MetaNetX namespace

Reaction: H(+) (MNXM1) + O2 (MNXM735438) + NADPH (MNXM738702) + 3,6,7,9-tetrahydroxy-3-methyl-2,3-dihydro-1H-naphtho[2,1-b]pyran-1-one (MNXM746858) = NADP(+) (MNXM5) + 2,3,4,7,9-pentahydroxy-6-methyl-1H-phenalen-1-one (MNXM746853) + 2 H2O (WATER)
Mass and charge balanced.

The same reaction in each source database:
- Rhea 13461: 3,6,7,9-tetrahydroxy-3-methyl-2,3-dihydro-1H-naphtho[2,1-b]pyran-1-one + NADPH + O2 + H(+) = 2,3,4,7,9-pentahydroxy-6-methyl-1H-phenalen-1-one + NADP(+) + 2 H2O
